Reaction: (S)-pinocembrin (MNXM174222) = pinocembrin chalcone (MNXM5901)
Mass and charge balanced.

The same reaction in each source database:
- KEGG: Pinocembrin chalcone <=> Pinocembrin
- MetaCyc: pinocembrin chalcone => H+ + (2S)-pinocembrin
- ModelSEED: H+ + Pinocembrin chalcone = Pinocembrin

Names: flavanone lyase (decyclizing); R07990; RXN-7647.d; chalcone isomerase
EC numbers: 5.5.1.6 (chalcone isomerase)
Source identifiers: KEGG R07990, MetaCyc RXN-7647, ModelSEED rxn07780, ModelSEED rxn28345
MetaNetX MNXR111573
